ZNF763 (zinc finger protein 763)
Signalling relations curated in SPIKE. Organism: Homo sapiens.

Interacts with: TCEANC (Y2H) [PMID 16189514]; SCAND1 (Y2H) [PMID 16189514]; ZSCAN32 (Y2H) [PMID 16189514]; NFIC (Y2H) [PMID 16189514]